Organism: Homo sapiens
Source: DIANA-TarBase

Experimentally supported targets (47):
- AKAP13 (A-kinase anchoring protein 13)
- ARFGEF2 (ARF guanine nucleotide exchange factor 2)
- ATP5MJ (ATP synthase membrane subunit j)
- ATRAID (all-trans retinoic acid induced differentiation factor)
- BIRC6 (baculoviral IAP repeat containing 6)
- CAB39 (calcium binding protein 39)
- CCNT2 (cyclin T2)
- CFAP144P1 (CFAP144 pseudogene 1)
- CIZ1 (CDKN1A interacting zinc finger protein 1)
- DDX17 (DEAD-box helicase 17)
- DDX6 (DEAD-box helicase 6)
- DSTN (destrin, actin depolymerizing factor)
- EGLN1 (egl-9 family hypoxia inducible factor 1)
- FNIP1 (folliculin interacting protein 1)
- GARRE1 (granule associated Rac and RHOG effector 1)
- GATD1 (glutamine amidotransferase class 1 domain containing 1)
- GTPBP10 (GTP binding protein 10)
- HELZ (helicase with zinc finger)
- HSP90AB1 (heat shock protein 90 alpha family class B member 1)
- ILK (integrin linked kinase)
- INTS1 (integrator complex subunit 1)
- KLC1 (kinesin light chain 1)
- LAMA5 (laminin subunit alpha 5)
- LIN54 (lin-54 DREAM MuvB core complex component)
- LMLN (leishmanolysin like peptidase)
- MAPK6 (mitogen-activated protein kinase 6)
- MDK (midkine)
- MKNK2 (MAPK interacting serine/threonine kinase 2)
- MMD (monocyte to macrophage differentiation associated)
- MYL12B (myosin light chain 12B)
- PAFAH1B2 (platelet activating factor acetylhydrolase 1b catalytic subunit 2)
- PDRG1 (p53 and DNA damage regulated 1)
- PFKFB4 (6-phosphofructo-2-kinase/fructose-2,6-biphosphatase 4)
- PHIP (PHIP subunit of CUL4-Ring ligase complex)
- POLDIP3 (DNA polymerase delta interacting protein 3)
- POMT2 (protein O-mannosyltransferase 2)
- PSMA3 (proteasome 20S subunit alpha 3)
- RAP1GAP2 (RAP1 GTPase activating protein 2)
- RASGRF1 (Ras protein specific guanine nucleotide releasing factor 1)
- SAMD12 (sterile alpha motif domain containing 12)
- SFMBT1 (Scm like with four mbt domains 1)
- SHOC2 (SHOC2 leucine rich repeat scaffold protein)
- SMC1A (structural maintenance of chromosomes 1A)
- TBL1XR1 (TBL1X/Y related 1)
- THAP6 (THAP domain containing 6)
- TNRC6A (trinucleotide repeat containing adaptor 6A)
- ZNF532 (zinc finger protein 532)

microRNA: hsa-miR-550a-3-5p
